# 3-carboxy-cis,cis-muconate cycloisomerase
EC 5.5.1.2
Class: Isomerases > Intramolecular lyases > Intramolecular lyases (only sub-subclass identified to date)
Systematic name: 2-carboxy-2,5-dihydro-5-oxofuran-2-acetate lyase (ring-opening)
Also called: beta-carboxymuconate lactonizing enzyme; 3-carboxymuconolactone hydrolase; 2-carboxy-2,5-dihydro-5-oxofuran-2-acetate lyase (decyclizing)

## Reaction
- 2-carboxy-2,5-dihydro-5-oxofuran-2-acetate = cis,cis-butadiene-1,2,4-tricarboxylate

## Reactions in KEGG
- 2-Carboxy-2,5-dihydro-5-oxofuran-2-acetate <=> 3-Carboxy-cis,cis-muconate (R03307)

## Substrates
- 2-carboxy-2,5-dihydro-5-oxofuran-2-acetate

## Products
- cis,cis-butadiene-1,2,4-tricarboxylate

## Pathways
- Benzoate degradation (map00362)
- Metabolic pathways (map01100)
- Microbial metabolism in diverse environments (map01120)

## Orthologs
- 3-carboxy-cis,cis-muconate cycloisomerase (pcaB, K01857)

## History
- EC 5.5.1.2 created 1972

## References
- Ornston LN. The conversion of catechol and protocatechuate to beta-ketoadipate by Pseudomonas putida. II. Enzymes of the protocatechuate pathway. J Biol Chem 241:3787-94 (1966) PMID:5916392
- Ornston LN. Conversion of catechol and protocatechuate to beta-ketoadipate (Pseudomonas putida). Methods Enzymol 17A:529-549 (1970)
